SF3B6: pathway-derived functional interactions
Reactome functional interaction network. Organism: Homo sapiens.

SF3B6 acts on [catalysis, same complex, shared input] ACIN1, AQR, BCAS2, BUD13, BUD31, CCDC12, CDC5L, CRNKL1, CTNNBL1, CWC15, CWC22, CWC25, CWC27, DHX16, DHX38, EIF4A3, GPKOW, HSPA8, ISY1, MFAP1, PLRG1, PNN, PPIE, PPIL1, PPIL2, PPIL3, PRCC, PRPF19, PRPF38A, RBM22, RBMX2, RNF113A, RNPS1, SAP18, SNIP1, SNW1, UBL5, WBP4, XAB2, ZMAT2, ZNF830.
SF3B6 acts on [catalysis, shared input] CASC3, DHX35, GPATCH1, MAGOH, MAGOHB, NSRP1, PPIG, PPIL4, PPWD1, RBM8A, SYF2, UPF3B, WDR70, YJU2.
SF3B6 acts on and is acted on by [catalysis, same complex, shared input] PQBP1, WBP11.
SF3B6 is acted on by [catalysis, same complex, shared input] DDX5, DHX9, FUS, GTF2F1, GTF2F2, HNRNPA1, HNRNPA2B1, HNRNPA3, HNRNPC, HNRNPD, HNRNPF, HNRNPH1, HNRNPH2, HNRNPK, HNRNPL, HNRNPM, HNRNPR, HNRNPU, HTATSF1, NCBP1, NCBP2, PCBP1, PCBP2, POLR2A, POLR2B, POLR2C, POLR2D, POLR2E, POLR2F, POLR2G, POLR2H, POLR2I, POLR2J, POLR2K, POLR2L, PRPF40A, PTBP1, RBM10, RBM25, RBM39, RBMX, SNRNP70, SNRPA, SNRPB, SNRPC, SNRPD1, SNRPD2, SNRPD3, SNRPE, SNRPF, SNRPG, SRRM2, SRRT, SRSF1, SRSF10, SRSF11, SRSF12, SRSF2, SRSF3, SRSF4, SRSF5, SRSF6, SRSF7, SRSF8, SRSF9, SUGP1, TRA2B, U2AF1, U2AF1L4, U2AF2, YBX1.
SF3B6 is acted on by [catalysis, shared input] LUC7L3, RBM7, SF1.
SF3B6 is acted on by [expression control] GABPA.
SF3B6 is functionally linked, without direction, to [same complex, shared input] ALYREF, CCAR1, CDC40, DDX23, DDX39B, DNAJC8, EFTUD2, IK, LSM2, LSM3, LSM4, LSM5, LSM6, LSM7, LSM8, MTREX, PDCD7, PPIH, PPP1R8, PRP4K, PRPF3, PRPF31, PRPF4, PRPF6, PRPF8, RBM42, RBM5, SART1, SMU1, SNRNP200, SNRNP25, SNRNP27, SNRNP35, SNRNP40, SNRNP48, SNU13, SRRM1, TCERG1, TXNL4A, USP39, ZRSR2.
SF3B6 is functionally linked, without direction, to [same complex] CD2BP2, CHERP, CLP1, CPSF1, CPSF2, CPSF3, CPSF4, CPSF6, CPSF7, CSTF1, CSTF2, CSTF2T, CSTF3, DDX42, DDX46, DHX15, ELAVL1, ELAVL2, FIP1L1, HNRNPA0, HNRNPUL1, NUDT21, PABPN1, PAPOLA, PCF11, PHF5A, PUF60, RBM17, RNPC3, SF3A1, SF3A2, SF3A3, SF3B1, SF3B2, SF3B3, SF3B4, SF3B5, SMNDC1, SNRPA1, SNRPB2, SNRPN, SYMPK, U2SURP, WDR33, ZCRB1, ZMAT5.